# ARHGEF40
Organism: Homo sapiens
Identifier: Q8TER5
Protein name: Rho guanine nucleotide exchange factor 40

Regulation collected from pathway and interaction resources:
- AR (Androgen receptor) regulates transcription of ARHGEF40 [HTRIdb; PMID 20610535]

Intercellular roles and location: intracellular